GSK2656157
Sus scrofa, Comparative Toxicogenomics Database, MeSH C000597302

Interactions in context:
- GSK2656157 inhibits the reaction [deoxynivalenol results in increased expression of ATF4 protein] (PMID 37442268)
- GSK2656157 inhibits the reaction [deoxynivalenol results in increased expression of DDIT3 protein] (PMID 37442268)
- GSK2656157 inhibits the reaction [deoxynivalenol results in increased phosphorylation of EIF2A protein] (PMID 37442268)
- GSK2656157 inhibits the reaction [deoxynivalenol results in increased phosphorylation of EIF2AK3 protein] (PMID 37442268)

Effects on cell and tissue processes:
- GSK2656157 inhibits the reaction [deoxynivalenol results in decreased establishment of skin barrier], in Intestines, Jejunum, Enterocytes, Cell Line (PMID 37442268)
- GSK2656157 inhibits the reaction [deoxynivalenol results in increased positive regulation of reactive oxygen species biosynthetic process], in Intestines, Jejunum, Enterocytes, Cell Line (PMID 37442268)
